Curated chemical-gene interactions, Comparative Toxicogenomics Database
Organism: Cottus gobio

The compound affects the expression of protein:
- ACTB, AIFM1, ALDH7A1, ARPC2, ATP5F1B, CALR, CCT6A, EEF1A1, EEF2B, EIF3K, G6PD, GDI2, HIBADHB, HSPA4, KRT5, NDUFS1, PDIA3, PPIG, PSMD2, TCP1, VCP, VDAC1, YWHABB (PMID 24874008)

The compound affects the activity of protein:
- CS (PMID 24874008)

Compound: Cadmium Chloride (MeSH D019256)
